A compound

## Properties
- Formula: C9H16O2
- Exact mass: 156.1150
- Mol weight: 156.22

## Reactions
- this compound + H2O <=> Pentan-2-one + Butanoic acid (R03781, EC 3.7.1.7)

The compound described above: Nonane-4,6-dione
KEGG compound C02445

## Cross-references
- PubChem: 5467
- ChEBI: 16111
- J-GLOBAL: J216.863D
